EC 3.4.22.38: cathepsin K (BRENDA) (part 13 of 16)
Reaction: Broad proteolytic activity. With small-molecule substrates and inhibitors, the major determinant of specificity is P2, which is preferably Leu, Met > Phe, and not Arg

Protein in Oryctolagus cuniculus: studied in [Aibe 1996, Kamiya 1998, Robichaud 2003, McGrath 2003, Altmann 2002, Robichaud 2007, Gauthier 2008, Takahashi 2009, Desmarais 2009, Isabel 2011]; humanized enzyme [Boyd 2009, Robichaud 2008]
Substrates and products in Oryctolagus cuniculus: Benzyloxycarbonyl-Gly-Pro-Arg 4-methylcoumarin 7-amide + H2O -> Benzyloxycarbonyl-Gly-Pro-Arg + 7-amino-4-methylcoumarin [Aibe 1996]; Benzyloxycarbonyl-Leu-Leu-Arg 4-methylcoumarin 7-amide + H2O -> Benzyloxycarbonyl-Leu-Leu-Arg + 7-amino-4-methylcoumarin [Aibe 1996]; Benzyloxycarbonyl-Phe-Arg 4-methylcoumarin 7-amide + H2O -> Benzyloxycarbonyl-Phe-Arg + 7-amino-4-methylcoumarin [Aibe 1996]; Benzyloxycarbonyl-Phe-Pro-Arg 4-methylcoumarin 7-amide + H2O -> Benzyloxycarbonyl-Phe-Pro-Arg + 7-amino-4-methylcoumarin [Aibe 1996]; D-Phe-Phe-Arg 4-methylcoumarin 7-amide + H2O -> D-Phe-Phe-Arg + 7-amino-4-methylcoumarin [Aibe 1996]; Pro-Phe-Arg 4-methylcoumarin 7-amide + H2O -> Pro-Phe-Arg + 7-amino-4-methylcoumarin [Aibe 1996]; tert-Butyloxycarbonyl-Ala-Gly-Pro-Arg 4-methylcoumarin 7-amide + H2O -> tert-Butyloxycarbonyl-Ala-Gly-Pro-Arg + 7-amino-4-methylcoumarin [Aibe 1996]; tert-Butyloxycarbonyl-Phe-Val-Arg 4-methylcoumarin 7-amide + H2O -> tert-Butyloxycarbonyl-Phe-Val-Arg + 7-amino-4-methylcoumarin [Aibe 1996]; tert-Butyloxycarbonyl-Val-Pro-Arg 4-methylcoumarin 7-amide + H2O -> tert-Butyloxycarbonyl-Val-Pro-Arg + 7-amino-4-methylcoumarin [Aibe 1996]; Benzyloxycarbonyl-Leu-Arg 4-methoxy-2-naphthylamide + H2O -> Benzyloxycarbonyl-Leu-Arg + 4-methoxy-2-naphthylamine [Kamiya 1998]; Benzyloxycarbonyl-Leu-Arg 4-methylcoumarin 7-amide + H2O -> Benzyloxycarbonyl-Leu-Arg + 7-amino-4-methylcoumarin [Kamiya 1998]; Z-Leu-Arg-4-methylcoumarin 7-amide + H2O -> Z-Leu-Arg + 7-amino-4-methylcoumarin [Robichaud 2003]; CBZ-Phe-Arg-4-methylcoumarin 7-amide + H2O -> CBZ-Phe-Arg + 7-amino-4-methylcoumarin [McGrath 2003]
Inhibitors (-) in Oryctolagus cuniculus: leupeptin [Aibe 1996, Kamiya 1998]; not inhibitory are phenylmethylsulfonylfluoride, disopropyfluorophosohate, soybean inhibitor, pepstatin A [Aibe 1996]; N-Acetyl-Leu-Leu-methional [Aibe 1996]; trans-epoxysuccinyl-L-leucylamido-(4-guanidino)butane (i.e. E-64) [Aibe 1996, Kamiya 1998]; (2R)-N-(cyanomethyl)-4-methyl-2-[4'-(1-piperazinyl)-[1,1'-biphenyl]-3-yl]pentanamide [Robichaud 2003]; (S,S)-piperidine-4-carboxylic acid [1-[1-(benzoxazole-2-carbonyl)-3-phenyl-propylcarbamoyl]-3-methyl-butyl]-amide [McGrath 2003]; piperidine-4-carboxylic acid [3-methyl-1[1-(1-oxa-3-aza-cyclopenta[a]naphthalene-2-carbonyl)-3-phenyl-propylcarbamoyl]-butyl]-amide trifluoroacetate [McGrath 2003]; piperidine-4-carboxylic acid [3-methyl-1[1-(naphtho[1,2-d]oxazole-2-carbonyl)-3-phenyl-propylcarbamoyl]-butyl]-amide trifluoroacetate [McGrath 2003]; Nalpha-3-chlorobenzyloxycarbonyl-L-leucine(2-phenylaminoethyl)amide (less efficient than Nalpha-benzyloxycarbonyl-L-leucine(2-phenylaminoethyl)amide) [Altmann 2002]; Nalpha-3-methoxybenzyloxycarbonyl-L-leucine(2-phenylaminoethyl)amide (less efficient than Nalpha-benzyloxycarbonyl-L-leucine(2-phenylaminoethyl)amide) [Altmann 2002]; Nalpha-3-methylbenzyloxycarbonyl-L-leucine(2-phenylaminoethyl)amide [Altmann 2002]; Nalpha-4-chlorobenzyloxycarbonyl-L-leucine(2-phenylaminoethyl)amide [Altmann 2002]; Nalpha-4-methoxybenzyloxycarbonyl-L-leucine(2-phenylaminoethyl)amide (IC50: 64 nM) [Altmann 2002]; Nalpha-4-methylbenzyloxycarbonyl-L-leucine(2-phenylaminoethyl)amide [Altmann 2002]; Nalpha-benzyloxycarbonyl-L-leucine(2-phenylaminoethyl)amide (IC50: 470 nM) [Altmann 2002]; (1R)-N-(cyanomethyl)-5,5-difluoro-2-[4'-(methylsulfanyl)biphenyl-2-yl]cyclohexanecarboxamide [Robichaud 2007]; (1R,2R)-2-[1-benzyl-5-[4-(methylsulfanyl)phenyl]-1H-1,2,3-triazol-4-yl]-N-(cyanomethyl)-5,5-difluorocyclohexanecarboxamide [Robichaud 2007]; (1R,2R)-N-(cyanomethyl)-2-(4-[4-[(difluoromethyl)sulfanyl]phenyl]pyridin-3-yl)-5,5-difluorocyclohexanecarboxamide [Robichaud 2007]; (1R,2R)-N-(cyanomethyl)-5,5-difluoro-2-[1-methyl-4-[4-(methylsulfanyl)phenyl]-1H-pyrazol-3-yl]cyclohexanecarboxamide [Robichaud 2007, Robichaud 2008]; (1R,2R)-N-(cyanomethyl)-5,5-difluoro-2-[2-methyl-4-[4-(methylsulfanyl)phenyl]-1,3-thiazol-5-yl]cyclohexanecarboxamide [Robichaud 2007]; (1R,2R)-N-(cyanomethyl)-5,5-difluoro-2-[2-[4-(methylsulfanyl)phenyl]pyridin-3-yl]cyclohexanecarboxamide [Robichaud 2007]; (1R,2R)-N-(cyanomethyl)-5,5-difluoro-2-[3-[4-(methylsulfanyl)phenyl]-1-oxidopyridin-4-yl]cyclohexanecarboxamide [Robichaud 2007]
Inhibitors (-) in Oryctolagus cuniculus: (1R,2R)-N-(cyanomethyl)-5,5-difluoro-2-[3-[4-(methylsulfanyl)phenyl]-2-oxo-1,2-dihydropyridin-4-yl]cyclohexanecarboxamide [Robichaud 2007]; (1R,2R)-N-(cyanomethyl)-5,5-difluoro-2-[3-[4-(methylsulfanyl)phenyl]pyridin-4-yl]cyclohexanecarboxamide [Robichaud 2007]; (1R,2R)-N-(cyanomethyl)-5,5-difluoro-2-[4'-(methylsulfanyl)biphenyl-2-yl]cyclohexanecarboxamide [Robichaud 2007, Robichaud 2008]; (1R,2R)-N-(cyanomethyl)-5,5-difluoro-2-[5-[4-(methylsulfanyl)phenyl]-2-oxo-1,2-dihydropyridin-4-yl]cyclohexanecarboxamide [Robichaud 2007]; (2S)-4,4-dichloro-N-(1-cyanocyclopropyl)-2-([(1S)-2,2,2-trifluoro-1-[4'-(methylsulfonyl)biphenyl-4-yl]ethyl]amino)butanamide [Gauthier 2008]; (2S)-N-(1-cyanocyclopropyl)-4,4,4-trifluoro-2-([(1S)-2,2,2-trifluoro-1-[4'-(methylsulfonyl)biphenyl-4-yl]ethyl]amino)butanamide [Gauthier 2008]; (4R)-N-(1-cyanocyclopropyl)-5,5,5-trifluoro-N2-[(1S)-2,2,2-trifluoro-1-[4'-(methylsulfonyl)biphenyl-4-yl]ethyl]-L-leucinamide [Gauthier 2008]; (4S)-N-(1-cyanocyclopropyl)-5,5,5-trifluoro-N2-[(1S)-2,2,2-trifluoro-1-[4'-(methylsulfonyl)biphenyl-4-yl]ethyl]-L-leucinamide [Gauthier 2008]; balicatib [Gauthier 2008]; L-13006235 (shows no selectivity in cell-based assays over cathepsins B, L, and S) [Gauthier 2008]; L-873724 [Gauthier 2008, Isabel 2011]; N-(1-cyano-1-methylethyl)-N2-[(1S)-2,2,2-trifluoro-1-[4'-(methylsulfonyl)biphenyl-4-yl]ethyl]-L-leucinamide [Gauthier 2008]; N-(1-cyano-2-phenylethyl)-N2-[(1S)-2,2,2-trifluoro-1-[4'-(methylsulfonyl)biphenyl-4-yl]ethyl]-L-leucinamide [Gauthier 2008]; N-(1-cyanocyclopropyl)-4,4-difluoro-N2-[(1S)-2,2,2-trifluoro-1-[4'-(methylsulfonyl)biphenyl-4-yl]ethyl]-L-norvalinamide [Gauthier 2008]; N-[(1S)-1-cyanoethyl]-N2-[(1S)-2,2,2-trifluoro-1-[4'-(methylsulfonyl)biphenyl-4-yl]ethyl]-L-leucinamide [Gauthier 2008]; N-[cyano(dicyclobutyl)methyl]-N2-[(1S)-2,2,2-trifluoro-1-[4'-(methylsulfonyl)biphenyl-4-yl]ethyl]-L-leucinamide [Gauthier 2008]; N-[cyano(dicyclopropyl)methyl]-N2-[(1S)-2,2,2-trifluoro-1-[4'-(methylsulfonyl)biphenyl-4-yl]ethyl]-L-leucinamide [Gauthier 2008]; N-[cyano(phenyl)methyl]-N2-[(1S)-2,2,2-trifluoro-1-[4'-(methylsulfonyl)biphenyl-4-yl]ethyl]-L-leucinamide [Gauthier 2008]; odanacatib (i.e. MK-0822, a selective cathepsin K inhibitor) [Gauthier 2008]; relacatib [Gauthier 2008]; 4-fluoro-N-(3-oxoazepan-4-yl)-N2-[(1S)-2,2,2-trifluoro-1-[4'-(methylsulfonyl)biphenyl-4-yl]ethyl]-L-leucinamide [Boyd 2009]; 4-fluoro-N-(4-oxopyrrolidin-3-yl)-N2-[(1S)-2,2,2-trifluoro-1-[4'-(methylsulfonyl)biphenyl-4-yl]ethyl]-L-leucinamide [Boyd 2009]
Inhibitors (-) in Oryctolagus cuniculus: 4-fluoro-N-(5-oxo-2-phenylpiperidin-4-yl)-N2-[(1S)-2,2,2-trifluoro-1-[4'-(methylsulfonyl)biphenyl-4-yl]ethyl]-L-leucinamide [Boyd 2009]; 4-fluoro-N-[1-(methylsulfonyl)-3-oxoazepan-4-yl]-N2-[(1S)-2,2,2-trifluoro-1-[4'-(methylsulfonyl)biphenyl-4-yl]ethyl]-L-leucinamide [Boyd 2009]; 4-fluoro-N-[1-(methylsulfonyl)-4-oxopyrrolidin-3-yl]-N2-[(1S)-2,2,2-trifluoro-1-[4'-(methylsulfonyl)biphenyl-4-yl]ethyl]-L-leucinamide [Boyd 2009]; 4-fluoro-N-[2-[2-(methylsulfonyl)phenyl]-5-oxopiperidin-4-yl]-N2-[(1S)-2,2,2-trifluoro-1-[4'-(methylsulfonyl)biphenyl-4-yl]ethyl]-L-leucinamide [Boyd 2009]; 4-fluoro-N-[3-oxo-1-(pyridin-2-ylsulfonyl)azepan-4-yl]-N2-[(1S)-2,2,2-trifluoro-1-[4'-(methylsulfonyl)biphenyl-4-yl]ethyl]-L-leucinamide [Boyd 2009]; 4-fluoro-N-[3-oxo-1-(pyridin-2-ylsulfonyl)piperidin-4-yl]-N2-[(1S)-2,2,2-trifluoro-1-[4'-(methylsulfonyl)biphenyl-4-yl]ethyl]-L-leucinamide [Boyd 2009]; 4-fluoro-N-[4-oxo-1-(phenylcarbamoyl)pyrrolidin-3-yl]-N2-[(1S)-2,2,2-trifluoro-1-[4'-(methylsulfonyl)biphenyl-4-yl]ethyl]-L-leucinamide [Boyd 2009]; 4-fluoro-N-[4-oxo-1-(phenylcarbonyl)pyrrolidin-3-yl]-N2-[(1S)-2,2,2-trifluoro-1-[4'-(methylsulfonyl)biphenyl-4-yl]ethyl]-L-leucinamide [Boyd 2009]; 4-fluoro-N-[4-oxo-1-(pyridin-2-ylsulfonyl)pyrrolidin-3-yl]-N2-[(1S)-2,2,2-trifluoro-1-[4'-(methylsulfonyl)biphenyl-4-yl]ethyl]-L-leucinamide [Boyd 2009]; 4-fluoro-N-[4-oxo-1-[(phenylsulfonyl)carbamoyl]pyrrolidin-3-yl]-N2-[(1S)-2,2,2-trifluoro-1-[4'-(methylsulfonyl)biphenyl-4-yl]ethyl]-L-leucinamide [Boyd 2009]; ethyl 3-[(4-fluoro-N-[(1S)-2,2,2-trifluoro-1-[4'-(methylsulfonyl)biphenyl-4-yl]ethyl]-L-leucyl)amino]-4-oxopyrrolidine-1-carboxylate [Boyd 2009]; ethyl 4-[(4-fluoro-N-[(1S)-2,2,2-trifluoro-1-[4'-(methylsulfonyl)biphenyl-4-yl]ethyl]-L-leucyl)amino]-3-oxoazepane-1-carboxylate [Boyd 2009]; ethyl 4-[(4-fluoro-N-[(1S)-2,2,2-trifluoro-1-[4'-(methylsulfonyl)biphenyl-4-yl]ethyl]-L-leucyl)amino]-5-oxopiperidine-2-carboxylate [Boyd 2009]; methyl 3-[(4-fluoro-N-[(1S)-2,2,2-trifluoro-1-[4'-(methylsulfonyl)biphenyl-4-yl]ethyl]-L-leucyl)amino]-4-oxopyrrolidine-1-carboxylate [Boyd 2009]; N-(1-acetyl-4-oxopyrrolidin-3-yl)-4-fluoro-N2-[(1S)-2,2,2-trifluoro-1-[4'-(methylsulfonyl)biphenyl-4-yl]ethyl]-L-leucinamide [Boyd 2009]; N-(1-carbamoyl-4-oxopyrrolidin-3-yl)-4-fluoro-N2-[(1S)-2,2,2-trifluoro-1-[4'-(methylsulfonyl)biphenyl-4-yl]ethyl]-L-leucinamide [Boyd 2009]; N-[(1S)-3-methyl-1-[[3-oxo-1-(pyridin-2-ylsulfonyl)azepan-4-yl]carbamoyl]butyl]-1-benzofuran-2-carboxamide [Boyd 2009]
Inhibitors (-) in Oryctolagus cuniculus: N-[1-(benzylcarbamoyl)-4-oxopyrrolidin-3-yl]-4-fluoro-N2-[(1S)-2,2,2-trifluoro-1-[4'-(methylsulfonyl)biphenyl-4-yl]ethyl]-L-leucinamide [Boyd 2009]; N-[1-(benzylsulfonyl)-3-oxoazepan-4-yl]-4-fluoro-N2-[(1S)-2,2,2-trifluoro-1-[4'-(methylsulfonyl)biphenyl-4-yl]ethyl]-L-leucinamide [Boyd 2009]; odanacatib [Boyd 2009, Isabel 2011]; tert-butyl 3-[(4-fluoro-N-[(1S)-2,2,2-trifluoro-1-[4'-(methylsulfonyl)biphenyl-4-yl]ethyl]-L-leucyl)amino]-4-oxopyrrolidine-1-carboxylate [Boyd 2009]; (1R,2R)-5,5-dichloro-N-(1-cyanocyclopropyl)-2-[4-[4-(methylsulfonyl)phenyl]-1-(2,2,2-trifluoroethyl)-1H-pyrazol-3-yl]cyclohexanecarboxamide (i.e. MK-1256, a nonbasic, nitrile-containing cathepsin K inhibitor, that shows high selectivity for Cat K, 1100fold versus Cat B, L, S, C, H, Z, and V, 110fold versus Cat F) [Robichaud 2008]; (1R,2R)-N-(1-cyanocyclopropyl)-5,5-difluoro-2-[4-[4-(methylsulfonyl)phenyl]-1-(2,2,2-trifluoroethyl)-1H-pyrazol-3-yl]cyclohexanecarboxamide [Robichaud 2008]; (1R,2R)-N-(cyanomethyl)-5,5-difluoro-2-[1-methyl-4-[4-(methylsulfonyl)phenyl]-1H-pyrazol-3-yl]cyclohexanecarboxamide [Robichaud 2008]; (1R,2R)-N-(cyanomethyl)-5,5-difluoro-2-[4-[4-(methylsulfonyl)phenyl]-1H-pyrazol-3-yl]cyclohexanecarboxamide [Robichaud 2008]; inhibitor synthesis and pharnacokinetics, overview [Robichaud 2008]; methyl 4'-[(1S)-1-([(2S)-1-[(1-cyanocyclopropyl)amino]-4-fluoro-4-methyl-1-oxopentan-2-yl]amino)-2,2-difluoroethyl]biphenyl-4-sulfinate [Isabel 2011]; methyl 4'-[(1S)-1-([(2S)-1-[(1-cyanocyclopropyl)amino]-4-methyl-1-oxopentan-2-yl]amino)-2,2,2-trifluoroethyl]biphenyl-4-sulfinate [Isabel 2011]; methyl 4'-[(1S)-1-([(2S)-1-[(1-cyanocyclopropyl)amino]-4-methyl-1-oxopentan-2-yl]amino)-2,2-difluoroethyl]biphenyl-4-sulfinate [Isabel 2011]; methyl 4'-[(1S)-1-([(2S)-1-[(cyanomethyl)amino]-4-methyl-1-oxopentan-2-yl]amino)-2,2-difluoroethyl]biphenyl-4-sulfinate [Isabel 2011]; N-(1-cyanocyclopropyl)-N2-[(1S)-2,2,2-trifluoro-1-[4'-(2,2,2-trifluoro-1-hydroxyethyl)biphenyl-4-yl]ethyl]-L-leucinamide [Isabel 2011]; N-(1-cyanocyclopropyl)-N2-[(1S)-2,2-difluoro-1-[4'-(2,2,2-trifluoro-1-hydroxyethyl)biphenyl-4-yl]ethyl]-L-leucinamide [Isabel 2011]; N2-[(1S)-1-[4'-(1-carbamoylcyclopropyl)-2'-fluorobiphenyl-4-yl]-2,2,2-trifluoroethyl]-N-(1-cyanocyclopropyl)-4-fluoro-L-leucinamide [Isabel 2011]; N2-[(1S)-1-[4'-(1-carbamoylcyclopropyl)-2'-fluorobiphenyl-4-yl]-2,2-difluoroethyl]-N-(1-cyanocyclopropyl)-4-fluoro-L-leucinamide [Isabel 2011]
Ki in Oryctolagus cuniculus: 0.000002 mM for piperidine-4-carboxylic acid [3-methyl-1[1-(naphtho[1,2-d]oxazole-2-carbonyl)-3-phenyl-propylcarbamoyl]-butyl]-amide trifluoroacetate (21-24°C, pH 5.5) [McGrath 2003]
IC50 in Oryctolagus cuniculus: 0.000064 mM for Nalpha-4-methoxybenzyloxycarbonyl-L-leucine(2-phenylaminoethyl)amide (IC50: 64 nM) [Altmann 2002]; 0.00047 mM for Nalpha-benzyloxycarbonyl-L-leucine(2-phenylaminoethyl)amide (IC50: 470 nM) [Altmann 2002]; 0.0000001 mM for (1R,2R)-N-(cyanomethyl)-5,5-difluoro-2-[2-methyl-4-[4-(methylsulfanyl)phenyl]-1,3-thiazol-5-yl]cyclohexanecarboxamide [Robichaud 2007]; 0.0000003 mM for (1R,2R)-N-(cyanomethyl)-5,5-difluoro-2-[4'-(methylsulfanyl)biphenyl-2-yl]cyclohexanecarboxamide [Robichaud 2007]; 0.0000004 mM for (1R,2R)-N-(cyanomethyl)-5,5-difluoro-2-[1-methyl-4-[4-(methylsulfanyl)phenyl]-1H-pyrazol-3-yl]cyclohexanecarboxamide [Robichaud 2007]; 0.0000005 mM for (1R)-N-(cyanomethyl)-5,5-difluoro-2-[4'-(methylsulfanyl)biphenyl-2-yl]cyclohexanecarboxamide [Robichaud 2007]; 0.000001 mM for (1R,2R)-N-(cyanomethyl)-5,5-difluoro-2-[2-[4-(methylsulfanyl)phenyl]pyridin-3-yl]cyclohexanecarboxamide [Robichaud 2007]; 0.000001 mM for (1R,2R)-N-(cyanomethyl)-5,5-difluoro-2-[3-[4-(methylsulfanyl)phenyl]pyridin-4-yl]cyclohexanecarboxamide [Robichaud 2007]; 0.000002 mM for (1R,2R)-N-(cyanomethyl)-2-(4-[4-[(difluoromethyl)sulfanyl]phenyl]pyridin-3-yl)-5,5-difluorocyclohexanecarboxamide [Robichaud 2007]; 0.000005 mM for (1R,2R)-N-(cyanomethyl)-5,5-difluoro-2-[3-[4-(methylsulfanyl)phenyl]-1-oxidopyridin-4-yl]cyclohexanecarboxamide [Robichaud 2007]; 0.000005 mM for (1R,2R)-N-(cyanomethyl)-5,5-difluoro-2-[5-[4-(methylsulfanyl)phenyl]-2-oxo-1,2-dihydropyridin-4-yl]cyclohexanecarboxamide [Robichaud 2007]; 0.000006 mM for (1R,2R)-N-(cyanomethyl)-5,5-difluoro-2-[3-[4-(methylsulfanyl)phenyl]-2-oxo-1,2-dihydropyridin-4-yl]cyclohexanecarboxamide [Robichaud 2007]; 0.000009 mM for (1R,2R)-2-[1-benzyl-5-[4-(methylsulfanyl)phenyl]-1H-1,2,3-triazol-4-yl]-N-(cyanomethyl)-5,5-difluorocyclohexanecarboxamide [Robichaud 2007]; 0.0000002 mM for odanacatib [Gauthier 2008, Boyd 2009]; 0.0000002 mM for L-873724 [Gauthier 2008]; 0.0000002 mM for L-13006235 [Gauthier 2008]; 0.0000002 mM for (2S)-4,4-dichloro-N-(1-cyanocyclopropyl)-2-([(1S)-2,2,2-trifluoro-1-[4'-(methylsulfonyl)biphenyl-4-yl]ethyl]amino)butanamide (above, humanized rabbit cathepsin K) [Gauthier 2008]; 0.0000002 mM for N-(1-cyanocyclopropyl)-4,4-difluoro-N2-[(1S)-2,2,2-trifluoro-1-[4'-(methylsulfonyl)biphenyl-4-yl]ethyl]-L-norvalinamide (humanized rabbit cathepsin K) [Gauthier 2008]; 0.0000003 mM for (4S)-N-(1-cyanocyclopropyl)-5,5,5-trifluoro-N2-[(1S)-2,2,2-trifluoro-1-[4'-(methylsulfonyl)biphenyl-4-yl]ethyl]-L-leucinamide (humanized rabbit cathepsin K) [Gauthier 2008]
IC50 in Oryctolagus cuniculus: 0.0000003 mM for N-[cyano(dicyclopropyl)methyl]-N2-[(1S)-2,2,2-trifluoro-1-[4'-(methylsulfonyl)biphenyl-4-yl]ethyl]-L-leucinamide (humanized rabbit cathepsin K) [Gauthier 2008]; 0.0000004 mM for (4R)-N-(1-cyanocyclopropyl)-5,5,5-trifluoro-N2-[(1S)-2,2,2-trifluoro-1-[4'-(methylsulfonyl)biphenyl-4-yl]ethyl]-L-leucinamide (humanized rabbit cathepsin K) [Gauthier 2008]; 0.0000006 mM for N-(1-cyano-2-phenylethyl)-N2-[(1S)-2,2,2-trifluoro-1-[4'-(methylsulfonyl)biphenyl-4-yl]ethyl]-L-leucinamide (humanized rabbit cathepsin K) [Gauthier 2008]; 0.0000006 mM for N-[cyano(phenyl)methyl]-N2-[(1S)-2,2,2-trifluoro-1-[4'-(methylsulfonyl)biphenyl-4-yl]ethyl]-L-leucinamide (humanized rabbit cathepsin K) [Gauthier 2008]; 0.000001 mM for balicatib [Gauthier 2008]; 0.0000012 mM for N-[(1S)-1-cyanoethyl]-N2-[(1S)-2,2,2-trifluoro-1-[4'-(methylsulfonyl)biphenyl-4-yl]ethyl]-L-leucinamide (humanized rabbit cathepsin K) [Gauthier 2008]; 0.0000015 mM for (2S)-N-(1-cyanocyclopropyl)-4,4,4-trifluoro-2-([(1S)-2,2,2-trifluoro-1-[4'-(methylsulfonyl)biphenyl-4-yl]ethyl]amino)butanamide (humanized rabbit cathepsin K) [Gauthier 2008]; 0.0000027 mM for relacatib [Gauthier 2008]; 0.000004 mM for N-(1-cyano-1-methylethyl)-N2-[(1S)-2,2,2-trifluoro-1-[4'-(methylsulfonyl)biphenyl-4-yl]ethyl]-L-leucinamide (humanized rabbit cathepsin K) [Gauthier 2008]; 0.0000051 mM for N-(1-cyano-2-phenylethyl)-N2-[(1S)-2,2,2-trifluoro-1-[4'-(methylsulfonyl)biphenyl-4-yl]ethyl]-L-leucinamide (humanized rabbit cathepsin K) [Gauthier 2008]; 0.000016 mM for N-[cyano(dicyclobutyl)methyl]-N2-[(1S)-2,2,2-trifluoro-1-[4'-(methylsulfonyl)biphenyl-4-yl]ethyl]-L-leucinamide (humanized rabbit cathepsin K) [Gauthier 2008]; 0.0000016 mM for ethyl 3-[(4-fluoro-N-[(1S)-2,2,2-trifluoro-1-[4'-(methylsulfonyl)biphenyl-4-yl]ethyl]-L-leucyl)amino]-4-oxopyrrolidine-1-carboxylate [Boyd 2009]; 0.000002 mM for 4-fluoro-N-[3-oxo-1-(pyridin-2-ylsulfonyl)azepan-4-yl]-N2-[(1S)-2,2,2-trifluoro-1-[4'-(methylsulfonyl)biphenyl-4-yl]ethyl]-L-leucinamide [Boyd 2009]; 0.0000029 mM for 4-fluoro-N-[4-oxo-1-(phenylcarbonyl)pyrrolidin-3-yl]-N2-[(1S)-2,2,2-trifluoro-1-[4'-(methylsulfonyl)biphenyl-4-yl]ethyl]-L-leucinamide [Boyd 2009]; 0.0000039 mM for tert-butyl 3-[(4-fluoro-N-[(1S)-2,2,2-trifluoro-1-[4'-(methylsulfonyl)biphenyl-4-yl]ethyl]-L-leucyl)amino]-4-oxopyrrolidine-1-carboxylate [Boyd 2009]; 0.0000042 mM for N-(1-acetyl-4-oxopyrrolidin-3-yl)-4-fluoro-N2-[(1S)-2,2,2-trifluoro-1-[4'-(methylsulfonyl)biphenyl-4-yl]ethyl]-L-leucinamide [Boyd 2009]
IC50 in Oryctolagus cuniculus: 0.0000043 mM for methyl 3-[(4-fluoro-N-[(1S)-2,2,2-trifluoro-1-[4'-(methylsulfonyl)biphenyl-4-yl]ethyl]-L-leucyl)amino]-4-oxopyrrolidine-1-carboxylate [Boyd 2009]; 0.0000057 mM for 4-fluoro-N-[3-oxo-1-(pyridin-2-ylsulfonyl)piperidin-4-yl]-N2-[(1S)-2,2,2-trifluoro-1-[4'-(methylsulfonyl)biphenyl-4-yl]ethyl]-L-leucinamide [Boyd 2009]; 0.0000069 mM for 4-fluoro-N-[2-[2-(methylsulfonyl)phenyl]-5-oxopiperidin-4-yl]-N2-[(1S)-2,2,2-trifluoro-1-[4'-(methylsulfonyl)biphenyl-4-yl]ethyl]-L-leucinamide [Boyd 2009]; 0.0000073 mM for 4-fluoro-N-[4-oxo-1-(phenylcarbamoyl)pyrrolidin-3-yl]-N2-[(1S)-2,2,2-trifluoro-1-[4'-(methylsulfonyl)biphenyl-4-yl]ethyl]-L-leucinamide [Boyd 2009]; 0.0000073 mM for N-(1-carbamoyl-4-oxopyrrolidin-3-yl)-4-fluoro-N2-[(1S)-2,2,2-trifluoro-1-[4'-(methylsulfonyl)biphenyl-4-yl]ethyl]-L-leucinamide [Boyd 2009]; 0.0000083 mM for 4-fluoro-N-(5-oxo-2-phenylpiperidin-4-yl)-N2-[(1S)-2,2,2-trifluoro-1-[4'-(methylsulfonyl)biphenyl-4-yl]ethyl]-L-leucinamide [Boyd 2009]; 0.000009 mM for ethyl 4-[(4-fluoro-N-[(1S)-2,2,2-trifluoro-1-[4'-(methylsulfonyl)biphenyl-4-yl]ethyl]-L-leucyl)amino]-5-oxopiperidine-2-carboxylate [Boyd 2009]; 0.0000098 mM for 4-fluoro-N-(4-oxopyrrolidin-3-yl)-N2-[(1S)-2,2,2-trifluoro-1-[4'-(methylsulfonyl)biphenyl-4-yl]ethyl]-L-leucinamide [Boyd 2009]; 0.000015 mM for N-[1-(benzylcarbamoyl)-4-oxopyrrolidin-3-yl]-4-fluoro-N2-[(1S)-2,2,2-trifluoro-1-[4'-(methylsulfonyl)biphenyl-4-yl]ethyl]-L-leucinamide [Boyd 2009]; 0.000016 mM for 4-fluoro-N-[1-(methylsulfonyl)-3-oxoazepan-4-yl]-N2-[(1S)-2,2,2-trifluoro-1-[4'-(methylsulfonyl)biphenyl-4-yl]ethyl]-L-leucinamide [Boyd 2009]; 0.000016 mM for N-[(1S)-3-methyl-1-[[3-oxo-1-(pyridin-2-ylsulfonyl)azepan-4-yl]carbamoyl]butyl]-1-benzofuran-2-carboxamide [Boyd 2009]; 0.000027 mM for 4-fluoro-N-[1-(methylsulfonyl)-4-oxopyrrolidin-3-yl]-N2-[(1S)-2,2,2-trifluoro-1-[4'-(methylsulfonyl)biphenyl-4-yl]ethyl]-L-leucinamide [Boyd 2009]; 0.000033 mM for 4-fluoro-N-(3-oxoazepan-4-yl)-N2-[(1S)-2,2,2-trifluoro-1-[4'-(methylsulfonyl)biphenyl-4-yl]ethyl]-L-leucinamide [Boyd 2009]; 0.000054 mM for ethyl 4-[(4-fluoro-N-[(1S)-2,2,2-trifluoro-1-[4'-(methylsulfonyl)biphenyl-4-yl]ethyl]-L-leucyl)amino]-3-oxoazepane-1-carboxylate [Boyd 2009]; 0.000068 mM for 4-fluoro-N-[4-oxo-1-[(phenylsulfonyl)carbamoyl]pyrrolidin-3-yl]-N2-[(1S)-2,2,2-trifluoro-1-[4'-(methylsulfonyl)biphenyl-4-yl]ethyl]-L-leucinamide [Boyd 2009]; 0.000085 mM for 4-fluoro-N-[4-oxo-1-(pyridin-2-ylsulfonyl)pyrrolidin-3-yl]-N2-[(1S)-2,2,2-trifluoro-1-[4'-(methylsulfonyl)biphenyl-4-yl]ethyl]-L-leucinamide [Boyd 2009]
IC50 in Oryctolagus cuniculus: 0.000159 mM for N-[1-(benzylsulfonyl)-3-oxoazepan-4-yl]-4-fluoro-N2-[(1S)-2,2,2-trifluoro-1-[4'-(methylsulfonyl)biphenyl-4-yl]ethyl]-L-leucinamide [Boyd 2009]; 0.00000032 mM for (1R,2R)-N-(cyanomethyl)-5,5-difluoro-2-[4'-(methylsulfanyl)biphenyl-2-yl]cyclohexanecarboxamide [Robichaud 2008]; 0.00000041 mM for (1R,2R)-N-(cyanomethyl)-5,5-difluoro-2-[1-methyl-4-[4-(methylsulfanyl)phenyl]-1H-pyrazol-3-yl]cyclohexanecarboxamide [Robichaud 2008]; 0.0000045 mM for (1R,2R)-N-(cyanomethyl)-5,5-difluoro-2-[1-methyl-4-[4-(methylsulfonyl)phenyl]-1H-pyrazol-3-yl]cyclohexanecarboxamide [Robichaud 2008]; 0.0000061 mM for (1R,2R)-5,5-dichloro-N-(1-cyanocyclopropyl)-2-[4-[4-(methylsulfonyl)phenyl]-1-(2,2,2-trifluoroethyl)-1H-pyrazol-3-yl]cyclohexanecarboxamide [Robichaud 2008]; 0.0000093 mM for (1R,2R)-N-(1-cyanocyclopropyl)-5,5-difluoro-2-[4-[4-(methylsulfonyl)phenyl]-1-(2,2,2-trifluoroethyl)-1H-pyrazol-3-yl]cyclohexanecarboxamide [Robichaud 2008]; 0.0000186 mM for (1R,2R)-N-(cyanomethyl)-5,5-difluoro-2-[4-[4-(methylsulfonyl)phenyl]-1H-pyrazol-3-yl]cyclohexanecarboxamide [Robichaud 2008]; 0.0000002 mM for odanacatib (pH and temperature not specified in the publication) [Isabel 2011]; 0.0000002 mM for L-873724 (pH and temperature not specified in the publication) [Isabel 2011]; 0.0000003 mM for methyl 4'-[(1S)-1-([(2S)-1-[(1-cyanocyclopropyl)amino]-4-methyl-1-oxopentan-2-yl]amino)-2,2,2-trifluoroethyl]biphenyl-4-sulfinate (pH and temperature not specified in the publication) [Isabel 2011]; 0.0000003 mM for methyl 4'-[(1S)-1-([(2S)-1-[(cyanomethyl)amino]-4-methyl-1-oxopentan-2-yl]amino)-2,2-difluoroethyl]biphenyl-4-sulfinate (pH and temperature not specified in the publication) [Isabel 2011]; 0.0000003 mM for N2-[(1S)-1-[4'-(1-carbamoylcyclopropyl)-2'-fluorobiphenyl-4-yl]-2,2-difluoroethyl]-N-(1-cyanocyclopropyl)-4-fluoro-L-leucinamide (pH and temperature not specified in the publication) [Isabel 2011]; 0.0000003 mM for N2-[(1S)-1-[4'-(1-carbamoylcyclopropyl)-2'-fluorobiphenyl-4-yl]-2,2,2-trifluoroethyl]-N-(1-cyanocyclopropyl)-4-fluoro-L-leucinamide (pH and temperature not specified in the publication) [Isabel 2011]; 0.0000008 mM for methyl 4'-[(1S)-1-([(2S)-1-[(1-cyanocyclopropyl)amino]-4-methyl-1-oxopentan-2-yl]amino)-2,2-difluoroethyl]biphenyl-4-sulfinate (pH and temperature not specified in the publication) [Isabel 2011]; 0.000001 mM for methyl 4'-[(1S)-1-([(2S)-1-[(1-cyanocyclopropyl)amino]-4-fluoro-4-methyl-1-oxopentan-2-yl]amino)-2,2-difluoroethyl]biphenyl-4-sulfinate (pH and temperature not specified in the publication) [Isabel 2011]
IC50 in Oryctolagus cuniculus: 0.0000016 mM for N-(1-cyanocyclopropyl)-N2-[(1S)-2,2,2-trifluoro-1-[4'-(2,2,2-trifluoro-1-hydroxyethyl)biphenyl-4-yl]ethyl]-L-leucinamide (pH and temperature not specified in the publication) [Isabel 2011]; 0.0000019 mM for N-(1-cyanocyclopropyl)-N2-[(1S)-2,2-difluoro-1-[4'-(2,2,2-trifluoro-1-hydroxyethyl)biphenyl-4-yl]ethyl]-L-leucinamide (pH and temperature not specified in the publication) [Isabel 2011]
KM in Oryctolagus cuniculus: 0.013 mM for Benzyloxycarbonyl-Leu-Leu-Arg 4-methylcoumarin 7-amide (tert-butyloxycarbonyl-Ala-Gly-Pro- Arg 4-methylcoumarin 7-amide) [Aibe 1996]; 0.019 mM for CBZ-Phe-Arg-4-methylcoumarin 7-amide [McGrath 2003]
Function in Oryctolagus cuniculus: malfunction (down-regulation of cathepsin K in synovium at the initial stage of osteoarthritis significantly accelerates cartilage degeneration) [Takahashi 2009]; physiological function (cathepsin K plays a protective role in cartilage degeneration at the initial stage of osteoarthritis) [Takahashi 2009]
Expression in Oryctolagus cuniculus: up-regulated (cathepsin K gene and protein expression is significantly up-regulated in synovium at the initial stage of osteoarthritis in rabbits) [Takahashi 2009]
Localisation in Oryctolagus cuniculus: cytoplasm [Kamiya 1998]; lysosome [Kamiya 1998, Gauthier 2008, Boyd 2009]
Source tissue in Oryctolagus cuniculus: osteoclast [Aibe 1996, Kamiya 1998, Altmann 2002, Gauthier 2008]; not in peritoneal macrophages [Kamiya 1998]; hepatocyte [Gauthier 2008]; liver [Gauthier 2008]; synovium [Takahashi 2009]; HIG-82 cell [Desmarais 2009]
Variants in Oryctolagus cuniculus: S49A (removing of a N-glycosylation site) [Robichaud 2003]; V157L (humanization of rabbit enzyme) [Robichaud 2003]; Y61D (humanization of rabbit enzyme) [Robichaud 2003]; Y61D/V157L (corresponding to the amino acid at that position in human enzyme, yields an enzyme with kinetic constants and inhibitor specificity profiles equivalent to human ortholog) [McGrath 2003]
Molecular weight in Oryctolagus cuniculus: 37000 Da (unglycosylated procathepsin K, gel filtration) [Aibe 1996]
pH optimum in Oryctolagus cuniculus: 5.5 [Aibe 1996]; 5-6 [Kamiya 1998]
pH range in Oryctolagus cuniculus: 4-7.5 [Aibe 1996]
Crystal structure in Oryctolagus cuniculus: crysallized from 20% MPD, 0.1 M Tris, pH 7 and 0.1 M MES, pH 6, crystals were flash frozen in a nitrogen stream after increasing the MPD concentration to aproximately 30% [McGrath 2003]
Cloning in Oryctolagus cuniculus: expression in Escherichia coli [Aibe 1996]; expression in Pichia pastoris [Robichaud 2003]
Renaturation in Oryctolagus cuniculus: otimal pH for renaturation is 9.8, renaturation in the range 7.5-12 [Aibe 1996]
Names used in Oryctolagus cuniculus: cathepsin K [Robichaud 2007]; Cat K [Gauthier 2008, Boyd 2009, Robichaud 2008, Isabel 2011]

References:
[Aibe 1996] Aibe, K.; Yazawa, H.; Abe, K.; Teramura, K.; Kumegawa, M.; Kawashima, H.; Honda, K. Substrate specificity of recombinant osteoclast cathepsin K from rabbits (1996), Biol. Pharm. Bull., 19, 1026-1031.
[Kamiya 1998] Kamiya, T.; Kobayashi, Y.; Kanaoka, K.; Nakashima, T.; Kato, Y.; Mizuno, A.; Sakai, H. Fluorescence microscopic demonstration of cathepsin K activity a the major lysosomal cystein proteinase in osteoclasts (1998), J. Biochem., 123, 752-759.
[Robichaud 2003] Robichaud, J.; Oballa, R.; Prasit, P.; Falgueyret, J.P.; Percival, M.D.; Wesolowski, G.; Rodan, S.B.; Kimmel, D.; Johnson, C.; Bryant, C.; Venkatraman, S.; Setti, E.; Mendonca, R.; Palmer, J.T. A novel class of nonpeptidic biaryl inhibitors of human cathepsin K (2003), J. Med. Chem., 46, 3709-3727.
[McGrath 2003] McGrath, M.E.; Sprengeler, P.A.; Hill, C.M.; Martichonok, V.; Cheung, H.; Somoza, J.R.; Palmer, J.T.; Janc, J.W. Peptide ketobenzoxazole inhibitors bound to cathepsin K (2003), Biochemistry, 42, 15018-15028.
[Altmann 2002] Altmann, E.; Renaud, J.; Green, J.; Farley, D.; Cutting, B.; Jahnke, W. Arylaminoethyl amides as novel non-covalent cathepsin K inhibitors (2002), J. Med. Chem., 45, 2352-2354.
[Robichaud 2007] Robichaud, J.; Bayly, C.I.; Black, W.C.; Desmarais, S.; Leger, S.; Masse, F.; McKay, D.J.; Oballa, R.M.; Paquet, J.; Percival, M.D.; Truchon, J.F.; Wesolowski, G.; Crane, S.N. Beta-substituted cyclohexanecarboxamide cathepsin K inhibitors: modification of the 1,2-disubstituted aromatic core (2007), Bioorg. Med. Chem. Lett., 17, 3146-3151.
[Gauthier 2008] Gauthier, J.Y.; Chauret, N.; Cromlish, W.; Desmarais, S.; Duong, l.e..T.; Falgueyret, J.P.; Kimmel, D.B.; Lamontagne, S.; Leger, S.; LeRiche, T.; Li, C.S.; Masse, F.; McKay, D.J.; Nicoll-Griffith, D.A.; Oballa, R.M.; Palmer, J.T.; Percival, M.D.; Riendeau, D.; Robichaud, J.; Rodan, G.A.; Rodan, S.B.; Seto, C. The discovery of odanacatib (MK-0822), a selective inhibitor of cathepsin K (2008), Bioorg. Med. Chem. Lett., 18, 923-928.
[Boyd 2009] Boyd, M.J.; Crane, S.N.; Robichaud, J.; Scheigetz, J.; Black, W.C.; Chauret, N.; Wang, Q.; Masse, F.; Oballa, R.M. Investigation of ketone warheads as alternatives to the nitrile for preparation of potent and selective cathepsin K inhibitors (2009), Bioorg. Med. Chem. Lett., 19, 675-679.
[Robichaud 2008] Robichaud, J.; Black, W.C.; Therien, M.; Paquet, J.; Oballa, R.M.; Bayly, C.I.; McKay, D.J.; Wang, Q.; Isabel, E.; Leger, S.; Mellon, C.; Kimmel, D.B.; Wesolowski, G.; Percival, M.D.; Masse, F.; Desmarais, S.; Falgueyret, J.P.; Crane, S.N. Identification of a nonbasic, nitrile-containing cathepsin K inhibitor (MK-1256) that is efficacious in a monkey model of osteoporosis (2008), J. Med. Chem., 51, 6410-6420.
[Takahashi 2009] Takahashi, D.; Iwasaki, N.; Kon, S.; Matsui, Y.; Majima, T.; Minami, A.; Uede, T. Down-regulation of cathepsin K in synovium leads to progression of osteoarthritis in rabbits (2009), Arthritis Rheum., 60, 2372-2380.
[Desmarais 2009] Desmarais, S.; Masse, F.; Percival, M.D. Pharmacological inhibitors to identify roles of cathepsin K in cell-based studies: a comparison of available tools (2009), Biol. Chem., 390, 941-948.
[Isabel 2011] Isabel, E.; Mellon, C.; Boyd, M.J.; Chauret, N.; Deschenes, D.; Desmarais, S.; Falgueyret, J.P.; Gauthier, J.Y.; Khougaz, K.; Lau, C.K.; Leger, S.; Levorse, D.A.; Li, C.S.; Masse, F.; Percival, M.D.; Roy, B.; Scheigetz, J.; Therien, M.; Truong, V.L.; Wesolowski, G.; Young, R.N.; Zamboni, R.; Black, W.C. Difluoroethylamines as an amide isostere in inhibitors of cathepsin K (2011), Bioorg. Med. Chem. Lett., 21, 920-923.